PHOSPHO-NARL (cpd29509) in ModelSEED biochemistry

MetaCyc PHOSPHO-NARL

Formed in:
- NARL-MONOMER + PHOSPHO-NARQ <=> NARQ-MONOMER + PHOSPHO-NARL (rxn28026)
- NARL-MONOMER + PHOSPHO-NARX <=> NARX-MONOMER + PHOSPHO-NARL (rxn28027)
Consumed in:
- H2O + PHOSPHO-NARL <=> Phosphate + H+ + NARL-MONOMER (rxn46079)